butaprost
Rattus norvegicus, Comparative Toxicogenomics Database, MeSH C048491

Butaprost results in increased expression of mRNA:
- Casp1, Il1b (PMID 25715797)

Butaprost results in increased activity of protein:
- Casp3, Ptger2 (PMID 25715797)

Butaprost results in increased secretion of protein:
- Calca (PMID 18296611)

Interactions in context:
- butaprost promotes the reaction [Capsaicin results in increased secretion of CALCA protein] (PMID 18296611)
- butaprost inhibits the reaction [Lipopolysaccharides results in decreased degradation of CASP1 protein] (PMID 25715797)
- butaprost promotes the reaction [Lipopolysaccharides results in increased expression of HMOX1 mRNA] (PMID 25715797)
- butaprost promotes the reaction [Lipopolysaccharides results in increased expression of HMOX1 protein] (PMID 25715797)
- butaprost inhibits the reaction [Lipopolysaccharides results in decreased degradation of IL1B protein] (PMID 25715797)
- [butaprost co-treated with sulprostone] results in increased expression of PPP1R9B protein (PMID 17408863)
- Lipopolysaccharides promotes the reaction [butaprost results in increased activity of PTGER2 protein] (PMID 25715797)
- butaprost promotes the reaction [Kallidin results in increased secretion of TAC1 protein] (PMID 16039053)

Effects on cell and tissue processes:
- butaprost affects cell death, in Cerebral Cortex, Cells, Cultured (PMID 16309709)
- [butaprost affects cell death] which results in increased abundance of Cyclic AMP, in Cerebral Cortex, Cells, Cultured (PMID 16309709)
- butaprost results in increased cell death, in Microglia, Cells, Cultured (PMID 25715797)
- Butylated Hydroxyanisole inhibits the reaction [butaprost results in increased cell death], in Microglia, Cells, Cultured (PMID 25715797)
- TG4-155 inhibits the reaction [butaprost results in increased cell death], in Microglia, Cells, Cultured (PMID 25715797)
- tryptophyl-glutamyl-histidyl-aspartic acid analog inhibits the reaction [butaprost results in increased cell death], in Microglia, Cells, Cultured (PMID 25715797)
